# D-arginine dehydrogenase
KEGG ortholog K19746
Symbol: dauA
EC: 1.4.99.6

Reactions catalysed:
* D-Arginine + Acceptor + H2O <=> 5-Guanidino-2-oxopentanoate + Ammonia + Reduced acceptor (R11018)

Pathways:
* D-Amino acid metabolism (map00470)
* Metabolic pathways (map01100)

Modules:
* D-Arginine racemization, D-arginine => L-arginine (M00947)

Functional classification:
* Enzymes > 1. Oxidoreductases > 1.4  Acting on the CH-NH2 group of donors > 1.4.99  With unknown physiological acceptors > 1.4.99.6  D-arginine dehydrogenase

Genes in model organisms:
* Pseudomonas aeruginosa PAO1: dauA

Cross-references:
* COG: COG0665
* GO: 0008718

References:
* Li C and Lu CD. Arginine racemization by coupled catabolic and anabolic dehydrogenases. Proc Natl Acad Sci U S A 106:906-11 (2009) doi:10.1073/pnas.0808269106
